ganoderic acid H
Mus musculus, Comparative Toxicogenomics Database, MeSH C515007

Effects on cell and tissue processes:
- Quercetin affects the reaction [[sodium arsenate affects metabolic process] which affects the abundance of ganoderic acid H], in Intestines (PMID 37797956)
- [sodium arsenate affects metabolic process] which affects the abundance of ganoderic acid H, in Intestines (PMID 37797956)
